A drug group

Class:
* Anti-inflammatory
* DG01955  Corticosteroid
* DG02068  Glucocorticoid

The drug group described above: Resocortol
KEGG drug group DG01545

Members:
* D08476  Resocortol (INN)
* D05719  Resocortol butyrate (USAN)
